Possible Homo sapiens genes, matched automatically to the figure's text: SOCS3, GRK2, PRKCB, PRKCD, NUCB2, GKAP1, PIP4K2A, AGT, PTPRF, NCOA1, SRC, PAK1, PID1, TSC2, OSBPL8, PIP4K2B, SNX5, NCOA2
Possible Mus musculus genes, matched automatically to the figure's text: Socs3, Grk2, Prkcb, Prkcd, Nucb2, Gkap1, Pip4k2a, Agt, Ptprf, Ncoa1, Src, Pak1, Pid1, Tsc2, Osbpl8, Pip4k2b, Snx5, Ncoa2

Caption: Protein network clusters and pathways enriched by differentially expressed genes in G2 liver (male). Red: Regulation of cellular response to insulin stimulus; Blue: Regulation of cellular response to insulin receptor signaling pathway. (Asterisks mark genes that contained differentially methylated CpG sites, see Table 4)
Paper: Transgenerational diabetogenic effects of preconception exposure to inorganic arsenic in C57BL/6 mice are associated with dysregulation of DNA methylation and gene expression in G1 and G2 offspring. Bingzhen Shang, et al. Arch Toxicol. 2025 Oct;99(10). PMC12591086, F3
Pathway figure: Protein network clusters and pathways enriched by differentially expressed genes in G2 liver (male)
